Rbm19: innate immunity interactions
Curated in InnateDB. Organism: Mus musculus.

- Eed physically associates with Rbm19 (physical association). coimmunoprecipitation, stem cell, embryo, PMID 24457600